MNXR205217: reaction in the MetaNetX namespace

Reaction: GDP + hyodeoxycholate = GDP-L-fucose + Paragloboside
Not balanced or not checked.

The same reaction in each source database:
- VMH HMR_0888: GDP-L-fucose(2-) + Paragloboside => GDP + Lacto-N-fucopentaosyl III ceramide ((Gal)2 (Glc)1 (GlcNAc)1 (LFuc)1 (Cer)1)
